Cdc2-Ccnb1 complex
Mus musculus, CORUM

Functions: cell cycle
Purification: coimmunoprecipitation;  pull down
Reference: PMID 12124778

Subunits (2):
- Cdk1 (cyclin dependent kinase 1): Cyclin-dependent kinase 1
- Ccnb1 (cyclin B1): G2/mitotic-specific cyclin-B1
